entinostat (part 4 of 13)
Homo sapiens, Comparative Toxicogenomics Database, MeSH C118739

- [NOG protein co-treated with entinostat co-treated with dorsomorphin co-treated with 4-(5-benzo(1,3)dioxol-5-yl-4-pyridin-2-yl-1H-imidazol-2-yl)benzamide] results in increased expression of CR1L mRNA (PMID 27188386)
- [NOG protein co-treated with entinostat co-treated with dorsomorphin co-treated with 4-(5-benzo(1,3)dioxol-5-yl-4-pyridin-2-yl-1H-imidazol-2-yl)benzamide] results in increased expression of CR2 mRNA (PMID 27188386)
- [NOG protein co-treated with entinostat co-treated with dorsomorphin co-treated with 4-(5-benzo(1,3)dioxol-5-yl-4-pyridin-2-yl-1H-imidazol-2-yl)benzamide] results in increased expression of CRABP1 mRNA (PMID 27188386)
- [NOG protein co-treated with entinostat co-treated with dorsomorphin co-treated with 4-(5-benzo(1,3)dioxol-5-yl-4-pyridin-2-yl-1H-imidazol-2-yl)benzamide] results in decreased expression of CREB5 mRNA (PMID 27188386)
- [NOG protein co-treated with entinostat co-treated with dorsomorphin co-treated with 4-(5-benzo(1,3)dioxol-5-yl-4-pyridin-2-yl-1H-imidazol-2-yl)benzamide] results in decreased expression of CREBRF mRNA (PMID 27188386)
- [NOG protein co-treated with entinostat co-treated with dorsomorphin co-treated with 4-(5-benzo(1,3)dioxol-5-yl-4-pyridin-2-yl-1H-imidazol-2-yl)benzamide] results in increased expression of CRIP1 mRNA (PMID 27188386)
- [NOG protein co-treated with entinostat co-treated with dorsomorphin co-treated with 4-(5-benzo(1,3)dioxol-5-yl-4-pyridin-2-yl-1H-imidazol-2-yl)benzamide] results in increased expression of CRLF1 mRNA (PMID 27188386)
- [NOG protein co-treated with entinostat co-treated with dorsomorphin co-treated with 4-(5-benzo(1,3)dioxol-5-yl-4-pyridin-2-yl-1H-imidazol-2-yl)benzamide] results in decreased expression of CROT mRNA (PMID 27188386)
- [NOG protein co-treated with entinostat co-treated with dorsomorphin co-treated with 4-(5-benzo(1,3)dioxol-5-yl-4-pyridin-2-yl-1H-imidazol-2-yl)benzamide] results in increased expression of CRYBG1 mRNA (PMID 27188386)
- [NOG protein co-treated with entinostat co-treated with dorsomorphin co-treated with 4-(5-benzo(1,3)dioxol-5-yl-4-pyridin-2-yl-1H-imidazol-2-yl)benzamide] results in increased expression of CRYM mRNA (PMID 27188386)
- [NOG protein co-treated with entinostat co-treated with dorsomorphin co-treated with 4-(5-benzo(1,3)dioxol-5-yl-4-pyridin-2-yl-1H-imidazol-2-yl)benzamide] results in decreased expression of CSRNP3 mRNA (PMID 27188386)
- [NOG protein co-treated with entinostat co-treated with dorsomorphin co-treated with 4-(5-benzo(1,3)dioxol-5-yl-4-pyridin-2-yl-1H-imidazol-2-yl)benzamide] results in increased expression of CST6 mRNA (PMID 27188386)
- [NOG protein co-treated with entinostat co-treated with dorsomorphin co-treated with 4-(5-benzo(1,3)dioxol-5-yl-4-pyridin-2-yl-1H-imidazol-2-yl)benzamide] results in increased expression of CTBP2 mRNA (PMID 27188386)
- [NOG protein co-treated with entinostat co-treated with dorsomorphin co-treated with 4-(5-benzo(1,3)dioxol-5-yl-4-pyridin-2-yl-1H-imidazol-2-yl)benzamide] results in decreased expression of CTNNA2 mRNA (PMID 27188386)
- [NOG protein co-treated with entinostat co-treated with dorsomorphin co-treated with 4-(5-benzo(1,3)dioxol-5-yl-4-pyridin-2-yl-1H-imidazol-2-yl)benzamide] results in decreased expression of CTNNBIP1 mRNA (PMID 27188386)
- [NOG protein co-treated with entinostat co-treated with dorsomorphin co-treated with 4-(5-benzo(1,3)dioxol-5-yl-4-pyridin-2-yl-1H-imidazol-2-yl)benzamide] results in decreased expression of CTNND2 mRNA (PMID 27188386)
- [NOG protein co-treated with entinostat co-treated with dorsomorphin co-treated with 4-(5-benzo(1,3)dioxol-5-yl-4-pyridin-2-yl-1H-imidazol-2-yl)benzamide] results in increased expression of CTSC mRNA (PMID 27188386)
- [NOG protein co-treated with entinostat co-treated with dorsomorphin co-treated with 4-(5-benzo(1,3)dioxol-5-yl-4-pyridin-2-yl-1H-imidazol-2-yl)benzamide] results in increased expression of CTSV mRNA (PMID 27188386)
- [NOG protein co-treated with entinostat co-treated with dorsomorphin co-treated with 4-(5-benzo(1,3)dioxol-5-yl-4-pyridin-2-yl-1H-imidazol-2-yl)benzamide] results in decreased expression of CUL3 mRNA (PMID 27188386)
- [NOG protein co-treated with entinostat co-treated with dorsomorphin co-treated with 4-(5-benzo(1,3)dioxol-5-yl-4-pyridin-2-yl-1H-imidazol-2-yl)benzamide] results in increased expression of CUZD1 mRNA (PMID 27188386)
- [NOG protein co-treated with entinostat co-treated with dorsomorphin co-treated with 4-(5-benzo(1,3)dioxol-5-yl-4-pyridin-2-yl-1H-imidazol-2-yl)benzamide] results in increased expression of CXCL12 mRNA (PMID 27188386)
- [NOG protein co-treated with entinostat co-treated with dorsomorphin co-treated with 4-(5-benzo(1,3)dioxol-5-yl-4-pyridin-2-yl-1H-imidazol-2-yl)benzamide] results in increased expression of CXCL5 mRNA (PMID 27188386)
- [NOG protein co-treated with entinostat co-treated with dorsomorphin co-treated with 4-(5-benzo(1,3)dioxol-5-yl-4-pyridin-2-yl-1H-imidazol-2-yl)benzamide] results in decreased expression of CXCR4 mRNA (PMID 27188386)
- [NOG protein co-treated with entinostat co-treated with dorsomorphin co-treated with 4-(5-benzo(1,3)dioxol-5-yl-4-pyridin-2-yl-1H-imidazol-2-yl)benzamide] results in decreased expression of CXXC4 mRNA (PMID 27188386)
- [NOG protein co-treated with entinostat co-treated with dorsomorphin co-treated with 4-(5-benzo(1,3)dioxol-5-yl-4-pyridin-2-yl-1H-imidazol-2-yl)benzamide] results in increased expression of CXXC5 mRNA (PMID 27188386)
- [NOG protein co-treated with entinostat co-treated with dorsomorphin co-treated with 4-(5-benzo(1,3)dioxol-5-yl-4-pyridin-2-yl-1H-imidazol-2-yl)benzamide] results in increased expression of CYB561 mRNA (PMID 27188386)
- [fludarabine co-treated with entinostat] results in increased secretion of CYCS protein (PMID 15059916)
- [NOG protein co-treated with entinostat co-treated with dorsomorphin co-treated with 4-(5-benzo(1,3)dioxol-5-yl-4-pyridin-2-yl-1H-imidazol-2-yl)benzamide] results in decreased expression of CYFIP1 mRNA (PMID 27188386)
- [NOG protein co-treated with entinostat co-treated with dorsomorphin co-treated with 4-(5-benzo(1,3)dioxol-5-yl-4-pyridin-2-yl-1H-imidazol-2-yl)benzamide] results in increased expression of CYP1A1 mRNA (PMID 27188386)
- [NOG protein co-treated with entinostat co-treated with dorsomorphin co-treated with 4-(5-benzo(1,3)dioxol-5-yl-4-pyridin-2-yl-1H-imidazol-2-yl)benzamide] results in increased expression of CYP26A1 mRNA (PMID 27188386)
- [NOG protein co-treated with entinostat co-treated with dorsomorphin co-treated with 4-(5-benzo(1,3)dioxol-5-yl-4-pyridin-2-yl-1H-imidazol-2-yl)benzamide] results in increased expression of CYP2S1 mRNA (PMID 27188386)
- [NOG protein co-treated with entinostat co-treated with dorsomorphin co-treated with 4-(5-benzo(1,3)dioxol-5-yl-4-pyridin-2-yl-1H-imidazol-2-yl)benzamide] results in increased expression of CYP4X1 mRNA (PMID 27188386)
- [NOG protein co-treated with entinostat co-treated with dorsomorphin co-treated with 4-(5-benzo(1,3)dioxol-5-yl-4-pyridin-2-yl-1H-imidazol-2-yl)benzamide] results in increased expression of CYRIA mRNA (PMID 27188386)
- [NOG protein co-treated with entinostat co-treated with dorsomorphin co-treated with 4-(5-benzo(1,3)dioxol-5-yl-4-pyridin-2-yl-1H-imidazol-2-yl)benzamide] results in decreased expression of DACH1 mRNA (PMID 27188386)
- [NOG protein co-treated with entinostat co-treated with dorsomorphin co-treated with 4-(5-benzo(1,3)dioxol-5-yl-4-pyridin-2-yl-1H-imidazol-2-yl)benzamide] results in increased expression of DACT1 mRNA (PMID 27188386)
- [NOG protein co-treated with entinostat co-treated with dorsomorphin co-treated with 4-(5-benzo(1,3)dioxol-5-yl-4-pyridin-2-yl-1H-imidazol-2-yl)benzamide] results in decreased expression of DAZL mRNA (PMID 27188386)
- [NOG protein co-treated with entinostat co-treated with dorsomorphin co-treated with 4-(5-benzo(1,3)dioxol-5-yl-4-pyridin-2-yl-1H-imidazol-2-yl)benzamide] results in decreased expression of DBP mRNA (PMID 27188386)
- [NOG protein co-treated with entinostat co-treated with dorsomorphin co-treated with 4-(5-benzo(1,3)dioxol-5-yl-4-pyridin-2-yl-1H-imidazol-2-yl)benzamide] results in increased expression of DCAF4 mRNA (PMID 27188386)
- [NOG protein co-treated with entinostat co-treated with dorsomorphin co-treated with 4-(5-benzo(1,3)dioxol-5-yl-4-pyridin-2-yl-1H-imidazol-2-yl)benzamide] results in increased expression of DCC mRNA (PMID 27188386)
- [NOG protein co-treated with entinostat co-treated with dorsomorphin co-treated with 4-(5-benzo(1,3)dioxol-5-yl-4-pyridin-2-yl-1H-imidazol-2-yl)benzamide] results in increased expression of DCLK1 mRNA (PMID 27188386)
- [NOG protein co-treated with entinostat co-treated with dorsomorphin co-treated with 4-(5-benzo(1,3)dioxol-5-yl-4-pyridin-2-yl-1H-imidazol-2-yl)benzamide] results in decreased expression of DCLK2 mRNA (PMID 27188386)
- [NOG protein co-treated with entinostat co-treated with dorsomorphin co-treated with 4-(5-benzo(1,3)dioxol-5-yl-4-pyridin-2-yl-1H-imidazol-2-yl)benzamide] results in increased expression of DCXR mRNA (PMID 27188386)
- [NOG protein co-treated with entinostat co-treated with dorsomorphin co-treated with 4-(5-benzo(1,3)dioxol-5-yl-4-pyridin-2-yl-1H-imidazol-2-yl)benzamide] results in decreased expression of DDAH2 mRNA (PMID 27188386)
- [NOG protein co-treated with entinostat co-treated with dorsomorphin co-treated with 4-(5-benzo(1,3)dioxol-5-yl-4-pyridin-2-yl-1H-imidazol-2-yl)benzamide] results in decreased expression of DDIT4L mRNA (PMID 27188386)
- [NOG protein co-treated with entinostat co-treated with dorsomorphin co-treated with 4-(5-benzo(1,3)dioxol-5-yl-4-pyridin-2-yl-1H-imidazol-2-yl)benzamide] results in increased expression of DEF6 mRNA (PMID 27188386)
- [NOG protein co-treated with entinostat co-treated with dorsomorphin co-treated with 4-(5-benzo(1,3)dioxol-5-yl-4-pyridin-2-yl-1H-imidazol-2-yl)benzamide] results in decreased expression of DENND1A mRNA (PMID 27188386)
- [NOG protein co-treated with entinostat co-treated with dorsomorphin co-treated with 4-(5-benzo(1,3)dioxol-5-yl-4-pyridin-2-yl-1H-imidazol-2-yl)benzamide] results in decreased expression of DENND1B mRNA (PMID 27188386)
- [NOG protein co-treated with entinostat co-treated with dorsomorphin co-treated with 4-(5-benzo(1,3)dioxol-5-yl-4-pyridin-2-yl-1H-imidazol-2-yl)benzamide] results in decreased expression of DENND2A mRNA (PMID 27188386)
- [NOG protein co-treated with entinostat co-treated with dorsomorphin co-treated with 4-(5-benzo(1,3)dioxol-5-yl-4-pyridin-2-yl-1H-imidazol-2-yl)benzamide] results in increased expression of DENND2C mRNA (PMID 27188386)
- [NOG protein co-treated with entinostat co-treated with dorsomorphin co-treated with 4-(5-benzo(1,3)dioxol-5-yl-4-pyridin-2-yl-1H-imidazol-2-yl)benzamide] results in increased expression of DEPDC7 mRNA (PMID 27188386)
- [NOG protein co-treated with entinostat co-treated with dorsomorphin co-treated with 4-(5-benzo(1,3)dioxol-5-yl-4-pyridin-2-yl-1H-imidazol-2-yl)benzamide] results in increased expression of DEPTOR mRNA (PMID 27188386)
- [NOG protein co-treated with entinostat co-treated with dorsomorphin co-treated with 4-(5-benzo(1,3)dioxol-5-yl-4-pyridin-2-yl-1H-imidazol-2-yl)benzamide] results in increased expression of DGKK mRNA (PMID 27188386)
- [NOG protein co-treated with entinostat co-treated with dorsomorphin co-treated with 4-(5-benzo(1,3)dioxol-5-yl-4-pyridin-2-yl-1H-imidazol-2-yl)benzamide] results in increased expression of DHRS2 mRNA (PMID 27188386)
- [NOG protein co-treated with entinostat co-treated with dorsomorphin co-treated with 4-(5-benzo(1,3)dioxol-5-yl-4-pyridin-2-yl-1H-imidazol-2-yl)benzamide] results in increased expression of DHRS3 mRNA (PMID 27188386)
- [NOG protein co-treated with entinostat co-treated with dorsomorphin co-treated with 4-(5-benzo(1,3)dioxol-5-yl-4-pyridin-2-yl-1H-imidazol-2-yl)benzamide] results in increased expression of DHX58 mRNA (PMID 27188386)
- [fludarabine co-treated with entinostat] results in increased secretion of DIABLO protein (PMID 15059916)
- [NOG protein co-treated with entinostat co-treated with dorsomorphin co-treated with 4-(5-benzo(1,3)dioxol-5-yl-4-pyridin-2-yl-1H-imidazol-2-yl)benzamide] results in increased expression of DIAPH2 mRNA (PMID 27188386)
- [NOG protein co-treated with entinostat co-treated with dorsomorphin co-treated with 4-(5-benzo(1,3)dioxol-5-yl-4-pyridin-2-yl-1H-imidazol-2-yl)benzamide] results in decreased expression of DIDO1 mRNA (PMID 27188386)
- [NOG protein co-treated with entinostat co-treated with dorsomorphin co-treated with 4-(5-benzo(1,3)dioxol-5-yl-4-pyridin-2-yl-1H-imidazol-2-yl)benzamide] results in decreased expression of DIO3 mRNA (PMID 27188386)
- [NOG protein co-treated with entinostat co-treated with dorsomorphin co-treated with 4-(5-benzo(1,3)dioxol-5-yl-4-pyridin-2-yl-1H-imidazol-2-yl)benzamide] results in decreased expression of DIPK1C mRNA (PMID 27188386)
- [NOG protein co-treated with entinostat co-treated with dorsomorphin co-treated with 4-(5-benzo(1,3)dioxol-5-yl-4-pyridin-2-yl-1H-imidazol-2-yl)benzamide] results in decreased expression of DIS3 mRNA (PMID 27188386)
- [NOG protein co-treated with entinostat co-treated with dorsomorphin co-treated with 4-(5-benzo(1,3)dioxol-5-yl-4-pyridin-2-yl-1H-imidazol-2-yl)benzamide] results in increased expression of DLGAP1-AS2 mRNA (PMID 27188386)
- [NOG protein co-treated with entinostat co-treated with dorsomorphin co-treated with 4-(5-benzo(1,3)dioxol-5-yl-4-pyridin-2-yl-1H-imidazol-2-yl)benzamide] results in decreased expression of DLK1 mRNA (PMID 27188386)
- [NOG protein co-treated with entinostat co-treated with dorsomorphin co-treated with 4-(5-benzo(1,3)dioxol-5-yl-4-pyridin-2-yl-1H-imidazol-2-yl)benzamide] results in decreased expression of DLL1 mRNA (PMID 27188386)
- [NOG protein co-treated with entinostat co-treated with dorsomorphin co-treated with 4-(5-benzo(1,3)dioxol-5-yl-4-pyridin-2-yl-1H-imidazol-2-yl)benzamide] results in decreased expression of DMAC2L mRNA (PMID 27188386)
- [NOG protein co-treated with entinostat co-treated with dorsomorphin co-treated with 4-(5-benzo(1,3)dioxol-5-yl-4-pyridin-2-yl-1H-imidazol-2-yl)benzamide] results in decreased expression of DMRT3 mRNA (PMID 27188386)
- [NOG protein co-treated with entinostat co-treated with dorsomorphin co-treated with 4-(5-benzo(1,3)dioxol-5-yl-4-pyridin-2-yl-1H-imidazol-2-yl)benzamide] results in increased expression of DMXL1 mRNA (PMID 27188386)
- [NOG protein co-treated with entinostat co-treated with dorsomorphin co-treated with 4-(5-benzo(1,3)dioxol-5-yl-4-pyridin-2-yl-1H-imidazol-2-yl)benzamide] results in increased expression of DNAJB6 mRNA (PMID 27188386)
- [NOG protein co-treated with entinostat co-treated with dorsomorphin co-treated with 4-(5-benzo(1,3)dioxol-5-yl-4-pyridin-2-yl-1H-imidazol-2-yl)benzamide] results in decreased expression of DNAJC18 mRNA (PMID 27188386)
- [NOG protein co-treated with entinostat co-treated with dorsomorphin co-treated with 4-(5-benzo(1,3)dioxol-5-yl-4-pyridin-2-yl-1H-imidazol-2-yl)benzamide] results in increased expression of DNER mRNA (PMID 27188386)
- [NOG protein co-treated with entinostat co-treated with dorsomorphin co-treated with 4-(5-benzo(1,3)dioxol-5-yl-4-pyridin-2-yl-1H-imidazol-2-yl)benzamide] results in increased expression of DNMT3B mRNA (PMID 27188386)
- [NOG protein co-treated with entinostat co-treated with dorsomorphin co-treated with 4-(5-benzo(1,3)dioxol-5-yl-4-pyridin-2-yl-1H-imidazol-2-yl)benzamide] results in increased expression of DOC2A mRNA (PMID 27188386)
- [NOG protein co-treated with entinostat co-treated with dorsomorphin co-treated with 4-(5-benzo(1,3)dioxol-5-yl-4-pyridin-2-yl-1H-imidazol-2-yl)benzamide] results in increased expression of DOCK2 mRNA (PMID 27188386)
- [NOG protein co-treated with entinostat co-treated with dorsomorphin co-treated with 4-(5-benzo(1,3)dioxol-5-yl-4-pyridin-2-yl-1H-imidazol-2-yl)benzamide] results in increased expression of DOCK5 mRNA (PMID 27188386)
- [NOG protein co-treated with entinostat co-treated with dorsomorphin co-treated with 4-(5-benzo(1,3)dioxol-5-yl-4-pyridin-2-yl-1H-imidazol-2-yl)benzamide] results in decreased expression of DOCK7 mRNA (PMID 27188386)
- [NOG protein co-treated with entinostat co-treated with dorsomorphin co-treated with 4-(5-benzo(1,3)dioxol-5-yl-4-pyridin-2-yl-1H-imidazol-2-yl)benzamide] results in increased expression of DPEP3 mRNA (PMID 27188386)
- [NOG protein co-treated with entinostat co-treated with dorsomorphin co-treated with 4-(5-benzo(1,3)dioxol-5-yl-4-pyridin-2-yl-1H-imidazol-2-yl)benzamide] results in increased expression of DPP10-AS1 mRNA (PMID 27188386)
- [NOG protein co-treated with entinostat co-treated with dorsomorphin co-treated with 4-(5-benzo(1,3)dioxol-5-yl-4-pyridin-2-yl-1H-imidazol-2-yl)benzamide] results in increased expression of DPP4 mRNA (PMID 27188386)
- [NOG protein co-treated with entinostat co-treated with dorsomorphin co-treated with 4-(5-benzo(1,3)dioxol-5-yl-4-pyridin-2-yl-1H-imidazol-2-yl)benzamide] results in increased expression of DPPA2 mRNA (PMID 27188386)
- [NOG protein co-treated with entinostat co-treated with dorsomorphin co-treated with 4-(5-benzo(1,3)dioxol-5-yl-4-pyridin-2-yl-1H-imidazol-2-yl)benzamide] results in increased expression of DPPA5 mRNA (PMID 27188386)
- [NOG protein co-treated with entinostat co-treated with dorsomorphin co-treated with 4-(5-benzo(1,3)dioxol-5-yl-4-pyridin-2-yl-1H-imidazol-2-yl)benzamide] results in increased expression of DRAM1 mRNA (PMID 27188386)
- [NOG protein co-treated with entinostat co-treated with dorsomorphin co-treated with 4-(5-benzo(1,3)dioxol-5-yl-4-pyridin-2-yl-1H-imidazol-2-yl)benzamide] results in increased expression of DRC11 mRNA (PMID 27188386)
- [NOG protein co-treated with entinostat co-treated with dorsomorphin co-treated with 4-(5-benzo(1,3)dioxol-5-yl-4-pyridin-2-yl-1H-imidazol-2-yl)benzamide] results in increased expression of DUSP10 mRNA (PMID 27188386)
- [NOG protein co-treated with entinostat co-treated with dorsomorphin co-treated with 4-(5-benzo(1,3)dioxol-5-yl-4-pyridin-2-yl-1H-imidazol-2-yl)benzamide] results in increased expression of DUSP5 mRNA (PMID 27188386)
- [NOG protein co-treated with entinostat co-treated with dorsomorphin co-treated with 4-(5-benzo(1,3)dioxol-5-yl-4-pyridin-2-yl-1H-imidazol-2-yl)benzamide] results in increased expression of EAF2 mRNA (PMID 27188386)
- [NOG protein co-treated with entinostat co-treated with dorsomorphin co-treated with 4-(5-benzo(1,3)dioxol-5-yl-4-pyridin-2-yl-1H-imidazol-2-yl)benzamide] results in increased expression of EARS2 mRNA (PMID 27188386)
- [NOG protein co-treated with entinostat co-treated with dorsomorphin co-treated with 4-(5-benzo(1,3)dioxol-5-yl-4-pyridin-2-yl-1H-imidazol-2-yl)benzamide] results in increased expression of EBI3 mRNA (PMID 27188386)
- [NOG protein co-treated with entinostat co-treated with dorsomorphin co-treated with 4-(5-benzo(1,3)dioxol-5-yl-4-pyridin-2-yl-1H-imidazol-2-yl)benzamide] results in increased expression of ECI2 mRNA (PMID 27188386)
- [NOG protein co-treated with entinostat co-treated with dorsomorphin co-treated with 4-(5-benzo(1,3)dioxol-5-yl-4-pyridin-2-yl-1H-imidazol-2-yl)benzamide] results in decreased expression of ECPAS mRNA (PMID 27188386)
- [NOG protein co-treated with entinostat co-treated with dorsomorphin co-treated with 4-(5-benzo(1,3)dioxol-5-yl-4-pyridin-2-yl-1H-imidazol-2-yl)benzamide] results in increased expression of ECRG4 mRNA (PMID 27188386)
- [NOG protein co-treated with entinostat co-treated with dorsomorphin co-treated with 4-(5-benzo(1,3)dioxol-5-yl-4-pyridin-2-yl-1H-imidazol-2-yl)benzamide] results in increased expression of EDN1 mRNA (PMID 27188386)
- [NOG protein co-treated with entinostat co-treated with dorsomorphin co-treated with 4-(5-benzo(1,3)dioxol-5-yl-4-pyridin-2-yl-1H-imidazol-2-yl)benzamide] results in increased expression of EDNRB mRNA (PMID 27188386)
- [NOG protein co-treated with entinostat co-treated with dorsomorphin co-treated with 4-(5-benzo(1,3)dioxol-5-yl-4-pyridin-2-yl-1H-imidazol-2-yl)benzamide] results in increased expression of EEF1A2 mRNA (PMID 27188386)
- [NOG protein co-treated with entinostat co-treated with dorsomorphin co-treated with 4-(5-benzo(1,3)dioxol-5-yl-4-pyridin-2-yl-1H-imidazol-2-yl)benzamide] results in decreased expression of EFHB mRNA (PMID 27188386)
- [NOG protein co-treated with entinostat co-treated with dorsomorphin co-treated with 4-(5-benzo(1,3)dioxol-5-yl-4-pyridin-2-yl-1H-imidazol-2-yl)benzamide] results in increased expression of EFNA1 mRNA (PMID 27188386)
- [NOG protein co-treated with entinostat co-treated with dorsomorphin co-treated with 4-(5-benzo(1,3)dioxol-5-yl-4-pyridin-2-yl-1H-imidazol-2-yl)benzamide] results in decreased expression of EFNA5 mRNA (PMID 27188386)
- [NOG protein co-treated with entinostat co-treated with dorsomorphin co-treated with 4-(5-benzo(1,3)dioxol-5-yl-4-pyridin-2-yl-1H-imidazol-2-yl)benzamide] results in decreased expression of EFNB2 mRNA (PMID 27188386)
- [NOG protein co-treated with entinostat co-treated with dorsomorphin co-treated with 4-(5-benzo(1,3)dioxol-5-yl-4-pyridin-2-yl-1H-imidazol-2-yl)benzamide] results in decreased expression of EGF mRNA (PMID 27188386)
- [NOG protein co-treated with entinostat co-treated with dorsomorphin co-treated with 4-(5-benzo(1,3)dioxol-5-yl-4-pyridin-2-yl-1H-imidazol-2-yl)benzamide] results in decreased expression of EGR3 mRNA (PMID 27188386)
- [NOG protein co-treated with entinostat co-treated with dorsomorphin co-treated with 4-(5-benzo(1,3)dioxol-5-yl-4-pyridin-2-yl-1H-imidazol-2-yl)benzamide] results in decreased expression of EGR4 mRNA (PMID 27188386)
- [NOG protein co-treated with entinostat co-treated with dorsomorphin co-treated with 4-(5-benzo(1,3)dioxol-5-yl-4-pyridin-2-yl-1H-imidazol-2-yl)benzamide] results in increased expression of EHD2 mRNA (PMID 27188386)
- [NOG protein co-treated with entinostat co-treated with dorsomorphin co-treated with 4-(5-benzo(1,3)dioxol-5-yl-4-pyridin-2-yl-1H-imidazol-2-yl)benzamide] results in increased expression of EIF2AK4 mRNA (PMID 27188386)
- [NOG protein co-treated with entinostat co-treated with dorsomorphin co-treated with 4-(5-benzo(1,3)dioxol-5-yl-4-pyridin-2-yl-1H-imidazol-2-yl)benzamide] results in increased expression of EIF4EBP1 mRNA (PMID 27188386)
- [NOG protein co-treated with entinostat co-treated with dorsomorphin co-treated with 4-(5-benzo(1,3)dioxol-5-yl-4-pyridin-2-yl-1H-imidazol-2-yl)benzamide] results in increased expression of ELAVL3 mRNA (PMID 27188386)
- [NOG protein co-treated with entinostat co-treated with dorsomorphin co-treated with 4-(5-benzo(1,3)dioxol-5-yl-4-pyridin-2-yl-1H-imidazol-2-yl)benzamide] results in increased expression of ELF3 mRNA (PMID 27188386)
- [NOG protein co-treated with entinostat co-treated with dorsomorphin co-treated with 4-(5-benzo(1,3)dioxol-5-yl-4-pyridin-2-yl-1H-imidazol-2-yl)benzamide] results in increased expression of ELF4 mRNA (PMID 27188386)
- [NOG protein co-treated with entinostat co-treated with dorsomorphin co-treated with 4-(5-benzo(1,3)dioxol-5-yl-4-pyridin-2-yl-1H-imidazol-2-yl)benzamide] results in increased expression of ELK3 mRNA (PMID 27188386)
- [NOG protein co-treated with entinostat co-treated with dorsomorphin co-treated with 4-(5-benzo(1,3)dioxol-5-yl-4-pyridin-2-yl-1H-imidazol-2-yl)benzamide] results in increased expression of ELMOD1 mRNA (PMID 27188386)
- [NOG protein co-treated with entinostat co-treated with dorsomorphin co-treated with 4-(5-benzo(1,3)dioxol-5-yl-4-pyridin-2-yl-1H-imidazol-2-yl)benzamide] results in decreased expression of ELP4 mRNA (PMID 27188386)
- [NOG protein co-treated with entinostat co-treated with dorsomorphin co-treated with 4-(5-benzo(1,3)dioxol-5-yl-4-pyridin-2-yl-1H-imidazol-2-yl)benzamide] results in decreased expression of EMSY mRNA (PMID 27188386)
- [NOG protein co-treated with entinostat co-treated with dorsomorphin co-treated with 4-(5-benzo(1,3)dioxol-5-yl-4-pyridin-2-yl-1H-imidazol-2-yl)benzamide] results in increased expression of ENTPD1 mRNA (PMID 27188386)
- [NOG protein co-treated with entinostat co-treated with dorsomorphin co-treated with 4-(5-benzo(1,3)dioxol-5-yl-4-pyridin-2-yl-1H-imidazol-2-yl)benzamide] results in increased expression of EOGT mRNA (PMID 27188386)
- [NOG protein co-treated with entinostat co-treated with dorsomorphin co-treated with 4-(5-benzo(1,3)dioxol-5-yl-4-pyridin-2-yl-1H-imidazol-2-yl)benzamide] results in decreased expression of EOLA2-DT mRNA (PMID 27188386)
- entinostat promotes the reaction [EP300 protein binds to RELA protein] (PMID 20421217)
- [NOG protein co-treated with entinostat co-treated with dorsomorphin co-treated with 4-(5-benzo(1,3)dioxol-5-yl-4-pyridin-2-yl-1H-imidazol-2-yl)benzamide] results in increased expression of EPB41L3 mRNA (PMID 27188386)
- [NOG protein co-treated with entinostat co-treated with dorsomorphin co-treated with 4-(5-benzo(1,3)dioxol-5-yl-4-pyridin-2-yl-1H-imidazol-2-yl)benzamide] results in increased expression of EPB41L4B mRNA (PMID 27188386)
- [NOG protein co-treated with entinostat co-treated with dorsomorphin co-treated with 4-(5-benzo(1,3)dioxol-5-yl-4-pyridin-2-yl-1H-imidazol-2-yl)benzamide] results in increased expression of EPB41L5 mRNA (PMID 27188386)
- [NOG protein co-treated with entinostat co-treated with dorsomorphin co-treated with 4-(5-benzo(1,3)dioxol-5-yl-4-pyridin-2-yl-1H-imidazol-2-yl)benzamide] results in increased expression of EPCAM mRNA (PMID 27188386)
- [NOG protein co-treated with entinostat co-treated with dorsomorphin co-treated with 4-(5-benzo(1,3)dioxol-5-yl-4-pyridin-2-yl-1H-imidazol-2-yl)benzamide] results in increased expression of EPHA1 mRNA (PMID 27188386)
- [NOG protein co-treated with entinostat co-treated with dorsomorphin co-treated with 4-(5-benzo(1,3)dioxol-5-yl-4-pyridin-2-yl-1H-imidazol-2-yl)benzamide] results in decreased expression of EPHA4 mRNA (PMID 27188386)
- [NOG protein co-treated with entinostat co-treated with dorsomorphin co-treated with 4-(5-benzo(1,3)dioxol-5-yl-4-pyridin-2-yl-1H-imidazol-2-yl)benzamide] results in increased expression of EPHA7 mRNA (PMID 27188386)
- [NOG protein co-treated with entinostat co-treated with dorsomorphin co-treated with 4-(5-benzo(1,3)dioxol-5-yl-4-pyridin-2-yl-1H-imidazol-2-yl)benzamide] results in increased expression of EPHA8 mRNA (PMID 27188386)
- [NOG protein co-treated with entinostat co-treated with dorsomorphin co-treated with 4-(5-benzo(1,3)dioxol-5-yl-4-pyridin-2-yl-1H-imidazol-2-yl)benzamide] results in increased expression of EPHX3 mRNA (PMID 27188386)
- [NOG protein co-treated with entinostat co-treated with dorsomorphin co-treated with 4-(5-benzo(1,3)dioxol-5-yl-4-pyridin-2-yl-1H-imidazol-2-yl)benzamide] results in increased expression of EPOR mRNA (PMID 27188386)
- [NOG protein co-treated with entinostat co-treated with dorsomorphin co-treated with 4-(5-benzo(1,3)dioxol-5-yl-4-pyridin-2-yl-1H-imidazol-2-yl)benzamide] results in increased expression of EPS8L2 mRNA (PMID 27188386)
- [NOG protein co-treated with entinostat co-treated with dorsomorphin co-treated with 4-(5-benzo(1,3)dioxol-5-yl-4-pyridin-2-yl-1H-imidazol-2-yl)benzamide] results in decreased expression of ERAP1 mRNA (PMID 27188386)
- [NOG protein co-treated with entinostat co-treated with dorsomorphin co-treated with 4-(5-benzo(1,3)dioxol-5-yl-4-pyridin-2-yl-1H-imidazol-2-yl)benzamide] results in increased expression of ERBB3 mRNA (PMID 27188386)
- [NOG protein co-treated with entinostat co-treated with dorsomorphin co-treated with 4-(5-benzo(1,3)dioxol-5-yl-4-pyridin-2-yl-1H-imidazol-2-yl)benzamide] results in increased expression of ERFE mRNA (PMID 27188386)
- [NOG protein co-treated with entinostat co-treated with dorsomorphin co-treated with 4-(5-benzo(1,3)dioxol-5-yl-4-pyridin-2-yl-1H-imidazol-2-yl)benzamide] results in decreased expression of ERLEC1P1 mRNA (PMID 27188386)
- [NOG protein co-treated with entinostat co-treated with dorsomorphin co-treated with 4-(5-benzo(1,3)dioxol-5-yl-4-pyridin-2-yl-1H-imidazol-2-yl)benzamide] results in decreased expression of ERP27 mRNA (PMID 27188386)
- [NOG protein co-treated with entinostat co-treated with dorsomorphin co-treated with 4-(5-benzo(1,3)dioxol-5-yl-4-pyridin-2-yl-1H-imidazol-2-yl)benzamide] results in decreased expression of ERP44 mRNA (PMID 27188386)
- [NOG protein co-treated with entinostat co-treated with dorsomorphin co-treated with 4-(5-benzo(1,3)dioxol-5-yl-4-pyridin-2-yl-1H-imidazol-2-yl)benzamide] results in increased expression of ERVH48-1 mRNA (PMID 27188386)
